MNXR115655: ABC-type aliphatic sulfonate transporter

Reaction: H(+) (MNXM1) [side 1] + ADP (MNXM40333) [side 1] + an alkanesulfonate (MNXM729199) [side 1] + phosphate (MNXM9) [side 1] = ATP (MNXM3) [side 1] + an alkanesulfonate (MNXM729199) [side 2] + H2O (WATER) [side 1]
Mass and charge balanced. Transport between compartments.
EC numbers: 7.6.2.14 (ABC-type aliphatic sulfonate transporter)

The same reaction in each source database:
- MetaCyc ABC-56-RXN: ATP [inside] + an aliphatic sulfonate [outside] + H2O [inside] => an aliphatic sulfonate [inside] + ADP [inside] + phosphate [inside] + H+ [inside]
